# serine/alanine adding enzyme
KEGG ortholog K05363
Symbol: murM
EC: 2.3.2.10

Reactions catalysed
  L-Alanyl-tRNA + Undecaprenyl-diphospho-N-acetylmuramoyl-(N-acetylglucosamine)-L-alanyl-gamma-D-glutamyl-L-lysyl-D-alanyl-D-alanine <=> tRNA(Ala) + Undecaprenyl-diphospho-N-acetylmuramoyl-(N-acetylglucosamine)-L-alanyl-gamma-D-glutamyl-L-lysyl-(L-alanyl)-D-alanyl-D-alanine (R08779)

Pathways
  Peptidoglycan biosynthesis (map00550)
  Metabolic pathways (map01100)

Functional classification
  KEGG Orthology (KO) > Brite Hierarchies > Protein families: metabolism > Peptidoglycan biosynthesis and degradation proteins
  Enzymes > 2. Transferases > 2.3  Acyltransferases > 2.3.2  Aminoacyltransferases > 2.3.2.10  UDP-N-acetylmuramoylpentapeptide-lysine N6-alanyltransferase
  Peptidoglycan biosynthesis and degradation proteins > Precursor biosynthesis > Amino acid ligase

Cross-references
  COG: COG2348
  GO: 0047206

References
  Filipe SR and Tomasz A. Inhibition of the expression of penicillin resistance in Streptococcus pneumoniae by inactivation of cell wall muropeptide branching genes. Proc Natl Acad Sci U S A 97:4891-6 (2000) doi:10.1073/pnas.080067697
